Possible Caenorhabditis elegans genes, matched automatically to the figure's text: smp-1, unc-6, unc-5, plx-1, unc-40, mab-20, plx-2

Caption: Model for the role of semaphorin-1a and UNC-6 signaling pathways during ray 1 positioning. SMP-1, SMP-2, and PLX-1 are part of a single pathway that functions in parallel to a pathway comprising UNC-6, UNC-40, and UNC-5. SMP-1 and UNC-6 ligands send a permissive signal to PLX-1 and UNC-40 receptors, required cell autonomously in ray structural cells. In wild-type males, individual ray cell groups form and separate on the anterior–posterior axis. This process is dependent on MAB-20–mediated signaling (green) (as well as the PLX-2 receptor and other unknown components—see ) since ray cell groups tend to cluster with adjacent cell process groups in mab-20 mutants. This MAB-20/PLX-2–dependent ray separation (green) is normally inhibited by the semaphorin-1a and UNC-6 pathways (red). Loss of function in semaphorin-1a and UNC-6 signaling pathways results in an effective gain of function of MAB-20–mediated signaling in the ray 1 structural cells, which increases separation between ray 1 and ray 2 cell groups.
Paper: Semaphorin-1 and Netrin Signal in Parallel and Permissively to Position the Male Ray 1 Sensillum in Caenorhabditis elegans. Gratien Dalpe, et al. Genetics. 2012 Nov;192(3):959-971. PMC3522169, F5
Pathway figure: Model for the role of semaphorin-1a and UNC-6 signaling pathways during ray 1 positioning
